Organism: Podospora anserina (Pleurage anserina)

Member: Peroxisomal biogenesis factor 2, gene PEX2, UniProt P51021, EC 2.3.2.36
  [E2 ubiquitin-conjugating enzyme]-S-ubiquitinyl-L-cysteine + [acceptor protein]-L-cysteine = [E2 ubiquitin-conjugating enzyme]-L-cysteine + [acceptor protein]-S-ubiquitinyl-L-cysteine.
  Location: Peroxisome membrane; Multi-pass membrane protein
  Evidence for the pathway: by similarity

Pathway: protein ubiquitination (protein modification) in Podospora anserina (Pleurage anserina).
